L-serine Biosynthesis

ModelSEED biochemistry holds 9 reactions in this class.

Broader classes: Proteinogenic Amino Acid Biosynthesis; Amino Acid Biosynthesis

Pathways whose reactions all fall in this class (2):
- L-serine biosynthesis I (3 reactions)
- L-serine biosynthesis II (6 reactions)